Text mining of the figure suggests these Homo sapiens genes: DECR1, HMGA1, CHKA, MATK, CHKB, MSX2, OPN1MW, OPN1MW2, OPN1MW3, GNAS, PDC, PNKD, ALDH1A1, ALDH1A2, ALDH1A3, ALDH2, ALDH3A1, ALDH3A2, ALDH3B1, ALDH5A1, ALDH7A1, ALDH9A1, PLA2G15, ACSS2, ACCS, F11, PTCRA, FANCA, SLC7A2, GIT2, TRPV5

Caption: Terpenoid synthesis strategies for increasing the supply of precursors and cofactors in Y. lipolytica. (A) Expansion of IPP and DMAPP pools via overexpression of endogenous MVA pathway genes and exogenous genes. (B) Strategies employed to increase acetyl-CoA and cofactor supplementation in Y. lipolytica. The endogenous MVA pathway genes are in red, and the exogenous genes are in blue. TGL3/4, triacylglycerol lipase 3/4; FAA1, fatty acid-CoA synthetase 1; POX1-6, peroxisome acyl-CoA oxidase 1-6; POT1, 3-ketoacyl-CoA thiolase; PK, phosphoketolase; PTA, phosphotransacetylase; PDC, pyruvate decarboxylase; ALDH, aldehyde dehydrogenase; ACS, acetyl-CoA synthase; PFL, pyruvate-formate lyase; CAT2, peroxisomal carnitine acetyltransferase; IPK, isopentenyl phosphate kinase; CHK, choline kinase; MPC, mitochondrial pyruvate carrier; YHM, mitochondrial citrate carrier; ACL, ATP-citrate lyase; EfmvaS, Enterococcus faecalis HMG-CoA synthase; EfmvaE, Enterococcus faecalis acetoacetyl-CoA thiolase/HMG-CoA reductase; AtoB, Escherichia coli acetyl-CoA acetyltransferase; BpHMGR, Bordetella petrii NADH-dependent HMGR; PDH, pyruvate dehydrogenase; ZWF1, glucose-6-phosphate dehydrogenase; PGLS, 6-phosphogluconolactonase; GND1, 6-phosphogluconate dehydrogenase 1; RPE1, d-ribulose-5-phosphate 3-epimerase 1; RKI1, ribose-5-phosphateketol-isomerase 1; TKL1, transketolase 1; TAL1, transaldolase 1
Paper: Progress in the Metabolic Engineering of Yarrowia lipolytica for the Synthesis of Terpenes. Shun-Cheng Liu, et al. Biodes Res. 2024 Nov 12;6(NA). PMC11555184, F3
Pathway figure: Terpenoid synthesis strategies for increasing the supply of precursors and cofactors in Y
